Curated chemical-gene interactions, Comparative Toxicogenomics Database
Organism: Xenopus laevis

Interactions in context:
- the compound inhibits the reaction [[6-fluorotestosterone co-treated with Norgestrel] binds to and results in increased activity of AR.L protein] (PMID 33049310)
- the compound binds to and results in increased activity of ESR1.L protein (PMID 33049310)
- the compound binds to and results in increased activity of ESR2.L protein (PMID 33049310)

Compound: Zearalenone (MeSH D015025)
